Pentose phosphate pathway in Bordetella pertussis (strain Tohama I / ATCC BAA-589 / NCTC 13251)

Class: Carbohydrate degradation

Sub-pathway: D-ribose 5-phosphate from D-ribulose 5-phosphate (non-oxidative stage)
Step 1 of 1: Ribose-5-phosphate isomerase A, gene rpiA (BP2339), UniProt Q7VWC1, EC 5.3.1.6
  aldehydo-D-ribose 5-phosphate = D-ribulose 5-phosphate [RHEA:14657]
  Function: Catalyzes the reversible conversion of ribose-5-phosphate to ribulose 5-phosphate.
  Evidence for the pathway: by sequence model

Sub-pathway: D-glyceraldehyde 3-phosphate and beta-D-fructose 6-phosphate from D-ribose 5-phosphate and D-xylulose 5-phosphate (non-oxidative stage)
Step 2 of 3: Transaldolase, gene tal (BP1451), UniProt Q7VY99, EC 2.2.1.2
  D-sedoheptulose 7-phosphate + D-glyceraldehyde 3-phosphate = D-erythrose 4-phosphate + beta-D-fructose 6-phosphate [RHEA:17053]
  Location: Cytoplasm
  Evidence for the pathway: by sequence model
